Organism: Homo sapiens
Assembly: Heterotetramer

Components:
1. RBX1 (E3 ubiquitin-protein ligase RBX1, UniProt P62877), 1 copy
2. SKP1 (S-phase kinase-associated protein 1, UniProt P63208), 1 copy
3. CUL1 (Cullin-1, UniProt Q13616), 1 copy
4. FBXW12 (F-box/WD repeat-containing protein 12, UniProt Q6X9E4), 1 copy

EC: 2.3.2.27
PDB structures: 1LDJ
Evidence: biological system reconstruction evidence based on inference from background scientific knowledge used in manual assertion (ECO:0005547)
References: PMID 26171402, PMID 15520277

Complex: SCF E3 ubiquitin ligase complex, FBXW12 variant
Complex Portal accession: CPX-7822
Also called: SCF-FBXW12 complex; CRL1-FBXW12 complex

E3 ubiquitin ligase which catalyzes the transfer of ubiquitin from an E2 enzyme to a substrate bound to a substrate receptor by promoting the formation of an isopeptide bond between the Ub carboxy-terminus and specific lysine side chains on the substrate. SCF-FBXW12 target proteins include the IL-22 receptor (Q8N6P7/Q969J5) thus mediating IL-22 signaling via JAK/STAT pathways.

Properties: The cullin protein (CUL1) acts as an assembly factor that provides a scaffold for assembly of a RING box-domain protein (RBX1), the adaptor protein (SKP1) and a substrate receptor. CUL1 consists of an N-terminal helical region that adopts a long stalk-like structure and binds the SKP1-F box protein, and a C-terminal globular domain that binds RBX1. CUL1 binds the SKP1-F box protein complex through the N-terminal portion of its first cullin repeat interacting with both SKP1 and the F-box motif

Gene Ontology: SCF ubiquitin ligase complex (GO:0019005); SCF-dependent proteasomal ubiquitin-dependent protein catabolic process (GO:0031146); ubiquitin binding (GO:0043130); ubiquitin protein ligase activity (GO:0061630)